Regulon: LicT regulon
Organism: Bacillus subtilis 168
Source: DBTBS 4.1
Positions: relative to the transcription start
required for substrate-dependent induction and catabolite repression of bglPH
Regulator gene: transcriptional antiterminator (BglG family)
Factor type: BglG/SacY family of transcriptional antiterminators

Activated targets (3):
Operon bglPH-yxiE
  - bglP, phosphotransferase system (PTS) beta-glucoside-specific enzyme IIBCA component: SigA promoter, site GGATTGTTACTGCGAAAGCAGGCAAAACCTAAA at +25:+57, Kruger S & Hecker M (1995): RG DB; Kruger S, et al. (1996): RO DP; licT-bglS bglS SigA Positive 4012766..4012805 None TGGTAGGATTGTTACTGATAAAGCAGGCAAAACCTAAATT Steinmetz M & Aymerich S (1986): HM; Schnetz K, et al. (1996): beta-glucanase activity, RG S1 NB DB OV
  - bglH, aryl-phospho-beta-d-glucosidase
  - yxiE, phosphate starvation protein (universal stress protein A family)
